3-oxo-5-beta-steroid 4-dehydrogenase (gene AKR1D1, UniProt P51857, HMDBP00550, locus 7q32-q33); also called Aldo-keto reductase family 1 member D1, Delta(4)-3-ketosteroid 5-beta-reductase, Delta(4)-3-oxosteroid 5-beta-reductase

Organism: Homo sapiens
Type: enzyme
EC: 1.3.1.3
Location: Cytoplasm
General function: Involved in oxidoreductase activity
Specific function: Efficiently catalyzes the reduction of progesterone, androstenedione, 17-alpha-hydroxyprogesterone and testosterone to 5-beta-reduced metabolites. The bile acid intermediates 7-alpha,12-alpha-dihydroxy-4-cholesten-3-one and 7-alpha-hydroxy-4-cholesten-3-one can also act as substrates.
Domains: Aldo_ket_red (PF00248)

Reactions:
17a,21-Dihydroxy-5b-pregnane-3,11,20-trione + NADP = Cortisone (experimental data)
reaction R01835 (experimental data)
5a-Pregnane-3,20-dione + Acceptor = Progesterone + Reduced acceptor (experimental data; R02215)
reaction R02219 (experimental data)
reaction R02498 (experimental data)
reaction R02841 (experimental data)
reaction R02893 (experimental data)
reaction R03713 (experimental data)
reaction R04817 (experimental data)
reaction R04823 (experimental data)

Associated metabolites:
Etiocholanedione; 5-Androstenediol; 19-Oxotestosterone; Progesterone; 5a-Pregnane-3,20-dione; 11b,21-Dihydroxy-5b-pregnane-3,20-dione; 11-Dehydrocorticosterone; 21-Hydroxy-5b-pregnane-3,11,20-trione; Aldosterone; 11b,21-Dihydroxy-3,20-oxo-5b-pregnan-18-al; NADP; NADPH; Androstenedione; Testosterone; Corticosterone; 7a-Hydroxy-cholestene-3-one; 7a,12a-Dihydroxy-cholestene-3-one; Testosterone sulfate; 5b-Dihydrotestosterone; 7a,12a-Dihydroxy-5b-cholestan-3-one; 7a-Hydroxy-5b-cholestan-3-one; Cortisone; Androstanedione; 5beta-Cholestanone; Azelaic acid (PMID 3207614); 5-beta-Cholestan-3-one; Cholestenone; 17a,21-Dihydroxy-5b-pregnane-3,11,20-trione; Hydrogen Ion; Dihydrocortisol; Cortisol; 7alpha,12alpha-Dihydroxycholest-4-en-3-one; Bile acid

Pathways:
11-beta-hydroxylase deficiency (CYP11B1) (SMP00575); 17-alpha-hydroxylase deficiency (CYP17) (SMP00566); 17-Beta Hydroxysteroid Dehydrogenase III Deficiency (SMP00356); 21-hydroxylase deficiency (CYP21) (SMP00576); 27-Hydroxylase Deficiency (SMP00720); 3-Beta-Hydroxysteroid Dehydrogenase Deficiency (SMP00718); Adrenal Hyperplasia Type 3 or Congenital Adrenal Hyperplasia due to 21-hydroxylase Deficiency (SMP00373); Adrenal Hyperplasia Type 5 or Congenital Adrenal Hyperplasia due to 17 Alpha-hydroxylase Deficiency (SMP00372); Androgen and Estrogen Metabolism (SMP00068); Androstenedione Metabolism (SMP30406); Apparent mineralocorticoid excess syndrome (SMP00717); Aromatase deficiency (SMP00565); Cerebrotendinous Xanthomatosis (CTX) (SMP00315); Congenital Bile Acid Synthesis Defect Type II (SMP00314); Congenital Bile Acid Synthesis Defect Type III (SMP00318); Congenital Lipoid Adrenal Hyperplasia (CLAH) or Lipoid CAH (SMP00371); Corticosterone methyl oxidase I deficiency (CMO I) (SMP00577); Corticosterone methyl oxidase II deficiency - CMO II (SMP00578); Familial Hypercholanemia (FHCA) (SMP00317); Primary bile acid biosynthesis (map00120); Primary bile acid biosynthesis (map00120); Steroid hormone biosynthesis (map00140); Steroidogenesis (SMP00130); Zellweger Syndrome (SMP00316)

Gene Ontology:
Biological process: bile acid biosynthetic process; digestion; androgen metabolic process; C21-steroid hormone metabolic process; oxidation-reduction process; cholesterol catabolic process; bile acid catabolic process
Cellular component: cytosol
Function: catalytic activity; oxidoreductase activity
Molecular function: steroid binding; 3-oxo-5-beta-steroid 4-dehydrogenase activity; delta4-3-oxosteroid 5beta-reductase activity
Process: metabolic process; oxidation reduction

References:
PMID 14702039, PMID 15489334, PMID 12690205, PMID 7508385, PMID 11342103, PMID 18407998, PMID 12970144, PMID 15030995